PI3K/Akt1 pathway is a downstream effector of Jak2/Stat5 signaling in luminal mammary epithelial cells
Stat5 Regulates the Phosphatidylinositol 3-Kinase/Akt1 Pathway during Mammary Gland Development and Tumorigenesis. Jeffrey W. Schmidt, et al. Mol Cell Biol. 2014 Apr;34(7):1363-1377. PMC3993568, F10

The PI3K/Akt1 pathway is a downstream effector of Jak2/Stat5 signaling in luminal mammary epithelial cells.

Text mining of the figure suggests these Homo sapiens genes: PRL, PRLR, SRC, JAK2, PDK1, AKT1, PTEN
